Relations of Homo sapiens WDSUB1 in Comparative Toxicogenomics Database, through Pathway Commons
Pathway Commons computed the links between genes from records about chemicals. Many just mean that two genes share a chemical or a treatment in the cited papers.

WDSUB1 has its expression controlled by NOG [PMID 27188386]; PIK3CA [PMID 20453058].
WDSUB1 is affected by 2,3,7,8-tetrachlorodibenzodioxine [PMID 17101203, 20106945, 21215274, 21632981, 32109520, 33387578]; 5-aza-2'-deoxycytidine [PMID 23300844]; acrolein [PMID 32699268, 32845096]; alpha phellandrene [PMID 25075043]; alpha-pinene [PMID 32699268]; benzo[a]pyrene [PMID 27901495]; cadmium atom [PMID 24376830]; calcitriol [PMID 16002434]; cisplatin [PMID 23300844]; copper(II) sulfate [PMID 19549813]; cyclosporin A [PMID 20106945]; dorsomorphin [PMID 27188386]; ethyl methanesulfonate [PMID 23649840]; formaldehyde [PMID 23649840]; methyl methanesulfonate [PMID 23649840]; methylmercury chloride [PMID 23179753, 27188386]; nickel atom [PMID 25583101]; ozone [PMID 32699268, 32845096]; quercetin [PMID 21632981]; sodium arsenite [PMID 21925251, 34032870]; sunitinib [PMID 31533062]; temozolomide [PMID 31758290]; tunicamycin [PMID 29453283]; valproic acid [PMID 25979313, 26272509, 27188386, 28001369, 29154799]; volatile organic compound [PMID 32699268].